# AlsR - Bacillales

Organism: Bacillales
Source: RegPrecise 3
Regulator type: Transcription factor
Regulation mode: repressor (activator)
Genomes: Bacillus subtilis subsp. subtilis str. 168 (3 genes); Bacillus licheniformis DSM 13 (3 genes); Bacillus pumilus SAFR-032 (3 genes); Bacillus amyloliquefaciens FZB42 (3 genes)
Most common sites: TTATTCGTGAAACATATTA, TAATATGTTTCACGAATAA, TAATATGTAATACGAATTA, TAATTCGTATTACATATTA, TCAGTCGTTTTACATATTA, TAATATGTAAAACGACTGA

Regulated gene orthologs, most conserved first:
- alsR (Transcriptional regulator of alpha-acetolactate operon alsR): 4 of 4 genomes (BSU36020, BLi03849, BPUM_3270, RBAM_033180)
- alsS (Acetolactate synthase, catabolic (EC 2.2.1.6)): 4 of 4 genomes (BSU36010, BLi03848, BPUM_3271, RBAM_033170)
- alsD (Alpha-acetolactate decarboxylase (EC 4.1.1.5)): 4 of 4 genomes (BSU36000, BLi03847, BPUM_3272, RBAM_033160)

Biological process: Acetoin production
Effector: Acetate
Regulator family: LysR
